Abnormal conversion of 2-oxoglutarate to 2-hydroxyglutarate

Organism: Homo sapiens
Source: Reactome R-HSA-2978092; GO: 2-oxoglutarate metabolic process (GO:0006103)

Somatic mutations affecting arginine residue 132 of IDH1 (isocitrate dehydrogenase 1, a cytosolic enzyme that normally catalyzes the NADP+-dependent conversion of isocitrate to 2-oxoglutarate), are very commonly found in human glioblastomas (Parsons et al. 2008). These mutant proteins efficiently catalyze the NADPH-dependent reduction of 2-oxoglutarate to form 2-hydroxyglutarate. Cells expressing the mutant protein accumulate elevated levels of 2-hydroxyglutarate, probably in the cytosol as IDH1 is a cytosolic enzyme. The fate of the 2-hydroxyglutarate is unclear, but the high frequency with which the mutation is found in surveys of primary tumors is consistent with the possibility that it is advantageous to the tumor cells (Dang et al 2009).
References, PMID: 18772396, 19935646

Parent pathway: Diseases of metabolism

Steps:

(1) 2-oxoglutarate + NADPH + H+ => (R)-2-hydroxyglutarate + NADP+ [mutant IDH1]
Reaction: NADPH + 2OG + H+ => 2HG + NADP+
Location: cytosol
Catalyst: IDH1 R132mutant dimers, (R)-2-hydroxyglutarate dehydrogenase activity (EC 1.1.99.39)
Mutant forms of IDH1 in which the arginine residue at position 132 has been replaced by histidine, cystine, leucine, or serine catalyze the reaction of 2-oxoglutarate and NADPH + H+ to form (R)-2-hydroxyglutarate and NADP+. Like normal IDH1, the mutant enzyme forms a dimer located in the cytosol (Dang et al. 2009).
Such mutations occur frequently as a somatic event in human glioblastomas (Parsons et al. 2008). Cells expressing the mutant protein accumulate elevated levels of 2-hydroxyglutarate, probably in the cytosol as IDH1 is a cytosolic enzyme. The fate of the 2-hydroxyglutarate is unclear, but the high frequency with which the mutation is found in surveys of primary tumors is consistent with the possibility that it is advantageous to the tumor cells (Dang et al. 2009).
Where:
  2OG = 2-oxoglutarate(2-)
  2HG = (R)-2-hydroxyglutarate(2-)
  IDH1 R132mutant dimers = any of IDH1 R132H dimer, IDH1 R132C dimer, IDH1 R132L dimer, IDH1 R132S dimer
  IDH1 R132H dimer = complex of 2 IDH1 R132H mutant
  IDH1 R132C dimer = complex of 2 IDH1 R132C mutant
  IDH1 R132L dimer = complex of 2 IDH1 R132L mutant
  IDH1 R132S dimer = complex of 2 IDH1 R132S mutant
References, PMID: 19935646

Participating genes (1): IDH1